Pathway figure: Scheme of sesquiterpenoid phytoalexin synthesis in potato (Solanum tuberosum)
Paper: RNAi of the sesquiterpene cyclase gene for phytoalexin production impairs pre‐ and post‐invasive resistance to potato blight pathogens. Miki Yoshioka, et al. Mol Plant Pathol. 2019 Jul;20(7):907-922. PMC6589726, F1

Caption: Scheme of sesquiterpenoid phytoalexin synthesis in potato (Solanum tuberosum). Potato vetispiradiene synthase (PVS), which is sesquiterpene cyclase, is a key branch enzyme of the isoprenoid pathway for the synthesis of sesquiterpenoid phytoalexins, solavetivone, phytuberin, lubimin and rishitin. Lubimin and rishitin mainly accumulate in tubers. HMGR; HMG‐CoA reductase, SS; squalene synthetase, SC; sesquiterpene cyclase.
